A biochemical reaction

[Equation]
Glycolate + Oxygen <=> Glyoxylate + Hydrogen peroxide

[Compounds]
- Oxygen (C00007, O2)
- Hydrogen peroxide (C00027, H2O2)
- Glyoxylate (C00048, C2H2O3)
- Glycolate (C00160, C2H4O3)

[Substrate-product pairs]
- Glyoxylate / Glycolate (RC00042)
- Oxygen / Hydrogen peroxide (RC02755)

[Pathways]
- Glyoxylate and dicarboxylate metabolism (map00630)
- Metabolic pathways (map01100)
- Biosynthesis of secondary metabolites (map01110)
- Microbial metabolism in diverse environments (map01120)
- Carbon metabolism (map01200)

[Modules]
- Photorespiration (M00532)

The reaction described above: glycolate:oxygen 2-oxidoreductase
KEGG reaction R00475

[Enzymes]
- (S)-2-hydroxy-acid oxidase (EC 1.1.3.15)

[Orthologs]
- glycolate dehydrogenase FAD-linked subunit (glcD, K00104): E. coli glcD
- glycolate dehydrogenase FAD-binding subunit (glcE, K11472): E. coli glcE
- glycolate dehydrogenase iron-sulfur subunit (glcF, K11473): E. coli glcF
- (S)-2-hydroxy-acid oxidase (HAO, K11517): human HAO2, HAO1; Arabidopsis HAOX1, HAOX2, GOX2, GOX1, GOX3

[Cross-references]
- RHEA: 25314
